Phosphatidylcholine Biosynthesis PC(9D5/11M5) (SMP0030283, PW031165)

Organism: Homo sapiens
Category: Metabolite Pathway / Metabolic

Summary:
Phosphatidylcholines (PC) are a class of phospholipids that incorporate a phosphocholine headgroup into a diacylglycerol backbone. They are the most abundant phospholipid in eukaryotic cell membranes and has both structural and signalling roles. In eukaryotes, there exist two phosphatidylcholine biosynthesis pathways: the Kennedy pathway and the methylation pathway. The Kennedy pathway begins with the direct phosphorylation of free choline into phosphocholine followed by conversion into CDP-choline and subsequently phosphatidylcholine. It is the major synthesis route in animals. The methylation pathway involves the 3 successive methylations of phosphatidylethanolamine to form phosphatidylcholine. The first reaction of the Kennedy pathway involves the cytosol-localized enzyme choline/ethanolamine kinase catalyzing the conversion of choline into phosphocholine. Second, choline-phosphate cytidylyltransferase, localized to the endoplasmic reticulum membrane, catalyzes the conversion of phosphocholine to CDP-choline. Last, choline/ethanolaminephosphotransferase catalyzes phosphatidylcholine biosynthesis from CDP-choline. It requires either magnesium or manganese ions as cofactors. A parallel Kennedy pathway forms phosphatidylethanolamine from ethanolamine - the only difference being a different enzyme, ethanolamine-phosphate cytidylyltransferase, catalyzing the second step. Phosphatidylethanolamine is also synthesized from phosphatidylserine in the mitochondrial membrane by phosphatidylserine decarboxylase. Phosphatidylethanolamine funnels into the methylation pathway in which phosphatidylethanolamine N-methyltransferase (PEMT) then catalyzes three sequential N-methylation steps to convert phosphatidylethanolamine to phosphatidylcholine. PEMT uses S-adenosyl-L-methionine as a methyl donor.

Proteins:
Phosphatidylethanolamine N-methyltransferase (PEMT, Q9UBM1); Phosphatidylserine decarboxylase proenzyme (PISD, Q9UG56); Ethanolamine-phosphate cytidylyltransferase (PCYT2, Q99447); Choline/ethanolaminephosphotransferase 1 (CEPT1, Q9Y6K0); Choline kinase alpha (CHKA, P35790); Choline-phosphate cytidylyltransferase A (PCYT1A, P49585)

Metabolites:
Adenosine diphosphate; Adenosine triphosphate; CDP-Choline; CDP-Ethanolamine; Carbon dioxide; Choline; Cytidine monophosphate; Cytidine triphosphate; DG(9D5/11M5/0:0); Ethanolamine; Hydrogen Ion; O-Phosphoethanolamine; PC(9D5/11M5); PE(9D5/11M5); PE-NMe(9D5/11M5); PE-NMe2(9D5/11M5); PS(9D5/11M5); Phosphorylcholine; Pyrophosphate; S-Adenosylhomocysteine; S-Adenosylmethionine

Reactions and transport:
1. Ethanolamine + Adenosine triphosphate => Adenosine diphosphate + Hydrogen Ion + O-Phosphoethanolamine; catalysed by Choline kinase alpha (CHKA); EC 2.7.1.82
2. Cytidine triphosphate + O-Phosphoethanolamine => CDP-Ethanolamine + Pyrophosphate; catalysed by Ethanolamine-phosphate cytidylyltransferase (PCYT2); EC 2.7.7.14
3. CDP-Ethanolamine + DG(9D5/11M5/0:0) => Cytidine monophosphate + PE(9D5/11M5); catalysed by Choline/ethanolaminephosphotransferase 1 (CEPT1)
4. PE(9D5/11M5) + S-Adenosylmethionine => S-Adenosylhomocysteine + PE-NMe(9D5/11M5); catalysed by Phosphatidylethanolamine N-methyltransferase (PEMT)
5. PE-NMe(9D5/11M5) + S-Adenosylmethionine => S-Adenosylhomocysteine + PE-NMe2(9D5/11M5); catalysed by Phosphatidylethanolamine N-methyltransferase (PEMT); EC 2.1.1.71
6. S-Adenosylmethionine + PE-NMe2(9D5/11M5) => S-Adenosylhomocysteine + PC(9D5/11M5); catalysed by Phosphatidylethanolamine N-methyltransferase (PEMT); EC 2.1.1.71
7. Choline + Adenosine triphosphate => Adenosine diphosphate + Phosphorylcholine; catalysed by Choline kinase alpha (CHKA)
8. Cytidine triphosphate + Phosphorylcholine => CDP-Choline + Pyrophosphate; catalysed by Choline-phosphate cytidylyltransferase A (PCYT1A); EC 2.7.7.15
9. DG(9D5/11M5/0:0) + CDP-Choline => Cytidine monophosphate + PC(9D5/11M5) + Hydrogen Ion; catalysed by Choline/ethanolaminephosphotransferase 1 (CEPT1)
10. PS(9D5/11M5) => Carbon dioxide + PE(9D5/11M5); catalysed by Phosphatidylserine decarboxylase proenzyme (PISD)

References:
PMID 19915674, PMID 22791820, PMID 10893425, PMID 24387990, PMID 24387991, PMID 7918629, PMID 9083101, PMID 14702039